Pathway figure: Production of anti ß-sheet secondary structure conformational monoclonal antibodies with specificity to oligomeric toxic conformers present in neurodegenerative diseases (NDD)
Paper: Production of Monoclonal Antibodies to Pathologic β-sheet Oligomeric Conformers in Neurodegenerative Diseases. Fernando Goñi, et al. Sci Rep. 2017;7:9881. PMC5575137, F1

Caption: Production of anti ß-sheet secondary structure conformational monoclonal antibodies with specificity to oligomeric toxic conformers present in neurodegenerative diseases (NDD). (A) Color coded pathways to oligomeric forms and fibrillar deposits of self-antigenic protein/peptides associated with pathology on most common NDD: Aß (red) and tau (brown) for Alzheimer’s Disease; α-synuclein (orange) for Lewy Body diseases, and PrP (grey) for prionoses. Black shape represents common to all ß-sheet secondary structure acquired during pathological conformational change. Electron microscopy (EM) of oligomers and fibrils on the left and immunoblots of oligomeric forms detected by specific antibodies on the right, all color coded (also in Figs , and ). (B) One letter code of the 13 amino acids sequence of the non-self ABri peptide (purple boxed). Bottom pathway shows the normal conversion of ABri peptides to oligomers and fibrils (purple). Top pathway shows the controlled polymerized reaction with glutaraldehyde (see methods) leading to p13Bri the immunogenic, non-self, soluble and stable ß-sheet oligomers of 10–100 kDa molecular weight (from purple to green frame). Black shapes represent common to all ß-sheet structure. On the left, EM of the oligomeric p13Bri (green frame) and the oligomer/fibrils of the aged ABri peptide (purple frame). On the right Immunoblot with rabbit polyclonal anti-Bri and circular dichroism analysis of both forms (color coded and also in Supplementary Fig. ). (C) The p13Bri (green boxed) inoculated into mice to produce hybridomas (Methods and Table ); horizontal blue arrows show the selection process of monoclonals by the oligomeric β-sheet conformers of (A) antigens (thick black frame and arrow); framed in blue the selected anti-conformational monoclonal antibodies that recognize ß-sheet secondary structure common to (A) and (B) pathways. The thick blue arrows from the framed blue antibodies signal possible interactive sites with pathological conformers on NDD (also in Figs , and ).
